Organism: Salmonella heidelberg (strain SL476)

Sub-pathway: ppGpp from GTP
Step 2 of 2: Guanosine-5'-triphosphate,3'-diphosphate pyrophosphatase, gene gppA (SeHA_C4243), UniProt B4TB12, EC 3.6.1.40
  guanosine 3'-diphosphate 5'-triphosphate + H2O = guanosine 3',5'-bis(diphosphate) + phosphate + H(+) [RHEA:13073]
  Evidence for the pathway: by sequence model

Pathway: ppGpp biosynthesis (purine metabolism) in Salmonella heidelberg (strain SL476).
